malonyl-[ACP domain within AprA PKS] (cpd48813) in ModelSEED biochemistry

formula C17H27N3O11PR2S, charge -1; SMILES *[NH2+][C@@H](COP(=O)([O-])OCC(C)(C)[C@@H](O)C(=O)NCCC(=O)NCCSC(=O)CC(=O)[O-])C(*)=O

MetaCyc Malonyl-AprA

Formed in:
- Malonyl-CoA + a holo ACP domain within [AprA PKS] <=> CoA + malonyl-[ACP domain within AprA PKS] (rxn57806)
Consumed in:
- 2 S-Adenosyl-L-methionine + malonyl-[ACP domain within AprA PKS] <=> 2 S-Adenosyl-homocysteine + 2 H+ + 2,2-dimethylmalonyl-[ACP domain within AprA PKS] (rxn58088)